Class: protein

Members:
- nuclear factor, erythroid 2 like 2: NFE2L2 (NFE2 like bZIP transcription factor 2)

Target family: Basic leucine zipper domain TFs